3,4,5,3',4'-pentachlorobiphenyl
Acipenser brevirostrum, Comparative Toxicogenomics Database, MeSH C023035

3,4,5,3',4'-pentachlorobiphenyl results in increased expression of mRNA:
- CYP1A (PMID 21543048)
